RNF103: pathway-derived functional interactions
Reactome functional interaction network. Organism: Homo sapiens.

RNF103 acts on [catalysis] RPS27A, UBA52, UBB, UBC.
RNF103 is functionally linked, without direction, to [same complex] DERL2, OS9, SEL1L.